Curated chemical-gene interactions, Comparative Toxicogenomics Database
Organism: Mus musculus

The compound results in increased expression of mRNA:
- Bdnf, Fos (PMID 11082455)

Interactions in context:
- cypermethrin inhibits the reaction [the compound results in increased expression of BDNF mRNA] (PMID 11082455)
- Permethrin inhibits the reaction [the compound results in increased expression of BDNF mRNA] (PMID 11082455)
- cypermethrin inhibits the reaction [the compound results in increased expression of FOS mRNA] (PMID 11082455)
- Permethrin inhibits the reaction [the compound results in increased expression of FOS mRNA] (PMID 11082455)

Effects on cell and tissue processes:
- Tetrodotoxin inhibits the reaction [the compound results in decreased cardiac muscle cell contraction], in Myocytes, Cardiac, Cells, Cultured (PMID 25479353)
- the compound results in decreased cardiac muscle cell contraction, in Myocytes, Cardiac, Cells, Cultured (PMID 25479353)
- Carbonyl Cyanide p-Trifluoromethoxyphenylhydrazone affects the reaction [Oligomycins inhibits the reaction [[the compound co-treated with Lactic Acid] results in increased cellular respiration]], in Brain, Synaptosomes, Mitochondria (PMID 27545309)
- Carbonyl Cyanide p-Trifluoromethoxyphenylhydrazone inhibits the reaction [Oligomycins inhibits the reaction [[the compound co-treated with Glucose] results in increased cellular respiration]], in Brain, Synaptosomes, Mitochondria (PMID 27545309)
- Carbonyl Cyanide p-Trifluoromethoxyphenylhydrazone inhibits the reaction [Oligomycins inhibits the reaction [[the compound co-treated with Pyruvic Acid] results in increased cellular respiration]], in Brain, Synaptosomes, Mitochondria (PMID 27545309)
- Carbonyl Cyanide p-Trifluoromethoxyphenylhydrazone inhibits the reaction [Oligomycins inhibits the reaction [the compound results in increased cellular respiration]], in Brain, Synaptosomes, Mitochondria (PMID 27545309)
- Oligomycins inhibits the reaction [[the compound co-treated with Glucose] results in increased cellular respiration], in Brain, Synaptosomes, Mitochondria (PMID 27545309)
- Oligomycins inhibits the reaction [[the compound co-treated with Lactic Acid] results in increased cellular respiration], in Brain, Synaptosomes, Mitochondria (PMID 27545309)
- Oligomycins inhibits the reaction [[the compound co-treated with Pyruvic Acid] results in increased cellular respiration], in Brain, Synaptosomes, Mitochondria (PMID 27545309)
- Oligomycins inhibits the reaction [the compound results in increased cellular respiration], in Brain, Synaptosomes, Mitochondria (PMID 27545309)
- [Rotenone co-treated with Antimycin A] inhibits the reaction [Carbonyl Cyanide p-Trifluoromethoxyphenylhydrazone affects the reaction [Oligomycins inhibits the reaction [[the compound co-treated with Lactic Acid] results in increased cellular respiration]]], in Brain, Synaptosomes, Mitochondria (PMID 27545309)
- [Rotenone co-treated with Antimycin A] inhibits the reaction [Carbonyl Cyanide p-Trifluoromethoxyphenylhydrazone inhibits the reaction [Oligomycins inhibits the reaction [[the compound co-treated with Glucose] results in increased cellular respiration]]], in Brain, Synaptosomes, Mitochondria (PMID 27545309)
- [Rotenone co-treated with Antimycin A] inhibits the reaction [Carbonyl Cyanide p-Trifluoromethoxyphenylhydrazone inhibits the reaction [Oligomycins inhibits the reaction [[the compound co-treated with Pyruvic Acid] results in increased cellular respiration]]], in Brain, Synaptosomes, Mitochondria (PMID 27545309)
- [Rotenone co-treated with Antimycin A] inhibits the reaction [Carbonyl Cyanide p-Trifluoromethoxyphenylhydrazone inhibits the reaction [Oligomycins inhibits the reaction [the compound results in increased cellular respiration]]], in Brain, Synaptosomes, Mitochondria (PMID 27545309)
- [the compound co-treated with Glucose] results in increased cellular respiration, in Brain, Synaptosomes, Mitochondria (PMID 27545309)
- [the compound co-treated with Lactic Acid] results in increased cellular respiration, in Brain, Synaptosomes, Mitochondria (PMID 27545309)
- [the compound co-treated with Pyruvic Acid] results in increased cellular respiration, in Brain, Synaptosomes, Mitochondria (PMID 27545309)
- the compound results in increased cellular respiration, in Brain, Synaptosomes, Mitochondria (PMID 27545309)
- [Ouabain co-treated with the compound] results in increased positive regulation of cell death, in Neural Stem Cells, Cell Line, Tumor (PMID 25479353)
- Saxitoxin inhibits the reaction [[Ouabain co-treated with the compound] results in increased positive regulation of cell death], in Neural Stem Cells, Cell Line, Tumor (PMID 25479353)
- Tetrodotoxin inhibits the reaction [[Ouabain co-treated with the compound] results in increased positive regulation of cell death], in Neural Stem Cells, Cell Line, Tumor (PMID 25479353)
- the compound results in increased positive regulation of cell death, in Neural Stem Cells, Cell Line, Tumor (PMID 25479353)
- Saxitoxin inhibits the reaction [the compound results in decreased positive regulation of membrane potential], in Neural Stem Cells, Cell Line, Tumor (PMID 26436198)
- Tetrodotoxin inhibits the reaction [the compound results in decreased positive regulation of membrane potential], in Neural Stem Cells, Cell Line, Tumor (PMID 26436198)
- the compound results in decreased positive regulation of membrane potential, in Neural Stem Cells, Cell Line, Tumor (PMID 26436198)

Compound: Veratridine (MeSH D014701)
